AMP biosynthesis via de novo pathway in Pyricularia oryzae (strain 70-15 / ATCC MYA-4617 / FGSC 8958) (Rice blast fungus) (Magnaporthe oryzae)

Class: Purine metabolism

Sub-pathway: AMP from IMP
Step 1 of 2: Adenylosuccinate synthetase, gene MGG_17000, UniProt A4QXV8, EC 6.3.4.4
  IMP + L-aspartate + GTP = N(6)-(1,2-dicarboxyethyl)-AMP + GDP + phosphate + 2 H(+) [RHEA:15753]
  Cofactors: Mg(2+)
  Location: Cytoplasm
  Evidence for the pathway: by sequence model
